Pathway figure: Pathophysiological link between type 1 diabetes and MASLD: insights into insulin resistance and liver dysfunction
Paper: The pathophysiological link between type 1 diabetes and MASLD: insights into insulin resistance and liver dysfunction. José L. Herrera-Ojeda, et al. J Endocrinol Invest. 2025 Jun 27;48(10). PMC12518388, F2
Automatic matches of the figure's words to Homo sapiens gene names (unchecked): FAS

Caption: The T1DM/MASLD binomial is a key element in mitochondrial dysfunction, due to increased oxidative stress, inflammation, dysfunctional metabolic pathways, endoplasmic reticulum (ER) stress and activation of cell death pathways
